Interactions between WNT/Beta-catenin pathway and aerobic glycolysis
Thermodynamic Aspects and Reprogramming Cellular Energy Metabolism during the Fibrosis Process. Alexandre Vallée, et al. Int J Mol Sci. 2017 Dec;18(12):2537. PMC5751140, F4

Interactions between WNT/β-catenin pathway and aerobic glycolysis. WNT ligands bind both Frizzled and LRP 5/6 receptors to initiate LRP phosphorylation of the AXIN/APC/GSK-3β complex. β-catenin phosphorylation is inhibited and this prevents its degradation in the proteasome. β-catenin accumulates into the cytosol and then translocates to the nucleus to bind TCF-LEF co transcription factors. WNT-response gene transcription is stimulated (PDK, c-Myc, cyclin D, MCT-1). MCT-1 promotes the release of lactate out of the cell. WNT/β-catenin pathway activates tyrosine kinase receptors (TKRs). Activation of PI3K/Akt increases glucose metabolism. Akt-transformed cells induce HIF-1α stabilization, which largely diminishes the glucose entry into the TCA cycle. Stimulate HIF-1α activity increases expression of glycolytic enzymes (GLUT, HK, PKM2, LDH-A). Elevated aerobic glycolysis is observed with increased production of lactate and decreased mitochondrial respiration. HIF-1α induced PDK phosphorylates PDH, which results in cytosolic pyruvate being shunted into lactate through induction of LDH-A. PDK inhibits the PDH complex into mitochondria. Thus, pyruvate cannot be fully converted into acetyl-CoA and enter the TCA cycle. c-Myc and cyclin D also activate LDH-A which converts cytosolic pyruvate into lactate. Activated PKM2 translocates to the nucleus through Pin1, then binds β-catenin and induces c-Myc expression. This activates GLUT, PKM2 and LDH-A in a positive feedback.
